A glycan

Properties
  Mass: 504.4
  Composition: (Gal)2 (Glc)1

The glycan described above: (Gal)2 (Glc)1
KEGG glycan G09101

Cross-references
  CCSD
  :
  48953
  JCGGDB:
  JCGG-STR014488
